Reaction: lithocholate:FAD oxidoreductase (7alpha-dehydroxylating)
KEGG reaction R03978

## Equation
Chenodeoxycholate + FADH2 <=> Lithocholic acid + FAD + H2O

## Compounds
- H2O (C00001, H2O)
- FAD (C00016, C27H33N9O15P2)
- FADH2 (C01352, C27H35N9O15P2)
- Chenodeoxycholate (C02528, C24H40O4)
- Lithocholic acid (C03990, C24H40O3)

## Substrate-product pairs
- FAD / FADH2 (RC00126)
- Chenodeoxycholate / Lithocholic acid (RC00661)

## Cross-references
- RHEA: 11575
